Contribution of ERMES subunits MDM10 and MDM12 to peroxisome number
GO-CAM causal activity model. Organism: Saccharomyces cerevisiae S288C.
Gene products: MDM10, MDM12

Activities:
1. activity of MDM10 [no data found: GO_REF:0000015]
   occurs in: ERMES complex [PMID 13679517, PMID 17410204]
   part of: peroxisome organization [PMID 30908556]

2. lipid transfer activity, enabled by MDM12 [direct assay: PMID 29279306]
   occurs in: ERMES complex [PMID 13679517, PMID 17410204]
   part of: peroxisome organization [PMID 30908556]